Candidate Homo sapiens genes, from OCR of the figure and alias matching: FADS1, MTTP, FADS2, TXNIP, ARRDC4, TG, DGAT1, DGAT2, GFPT1, GFPT2, PFKFB3, KHK, F2, MOGAT2, ACSL1, TKT, ACSL4, SCD5, ELOVL5, ELOVL6, FAS, ACLY, LDHA, ME1, DCT, SDHAP3
Candidate Mus musculus genes, from OCR of the figure and alias matching: Fads1, Mttp, Fads2, Txnip, Arrdc4, Tg, Dgat1, Dgat2, Gfpt1, Gfpt2, Pfkfb3, Khk, F2, Mogat2, Acsl1, Tkt, Acsl4, Scd1, Elovl5, Elovl6, Fas, Acly, Acc, pk, Ldha, Me1, Dct

Caption: Metabolic genes regulated by Mondo family. Metabolic genes regulated by MondoA and ChREBP at the transcriptional level are herein summarized. They are involved in glucose and fructose uptake, glycolysis, fructose metabolism, glycogenesis, hexosamine biosynthesis pathway (HBP), pentose phosphate pathway (PPP), and lipogenesis. MondoA targets are highlighted in red, ChREBP targets in green, and their common targets are in blue. HK II, hexokinase II; PTG, glycogen targeting protein; G6PDH, glucose-6-phosphate dehydrogenase; KHK, fructokinase; GFPT, glutamine:fructose-6-phosphate aminotransferase; PFKFB3, 6-phosphofructo-2-kinase/fructose-2,6-biphosphatase 3; TKT, transketolase; PK, pyruvate kinase; PDH, pyruvate dehydrogenase; SDHAP3, succinate dehydrogenase complex flavoprotein subunit A pseudogene 3; DCT, C4-dicarboxylate transport protein; ME1, malic enzyme; MOGAT2, monoacylglycerol O-acyltransferase 2; DGAT, diacylglycerol acyltransferase.
Paper: The Role of Mondo Family Transcription Factors in Nutrient-Sensing and Obesity. Huiyi Ke, et al. Front Endocrinol (Lausanne). 2021;12:653972. PMC8044463, F3
Pathway figure: Metabolic genes regulated by Mondo family
